# nadR regulon

Organism: Bacillus subtilis 168
Source: SubtiWiki

transcriptional repressor

Repressed targets (6):
Operon nadB-nadC-nadA
  - nadB (BSU_27870), L-aspartate oxidase
  - nadC (BSU_27860), nicotinate-nucleotide diphosphorylase (carboxylating)
  - nadA (BSU_27850), quinolinate synthetase
- niaP (BSU_02950), nicotinate transporter
Operon nifS-nadR
  - nifS (BSU_27880), cysteine desulfurase
  - nadR (BSU_27890), transcriptional repressor

Function: regulation of NAD biosynthesis
Locus: BSU_27890
